L-ascorbate biosynthesis I (plants, L-galactose pathway) (MetaCyc pathway; reactions matched in BKMS-react)

- GDP-mannose 3,5-epimerase (EC 5.1.3.18) [Arabidopsis thaliana At5g28840]: GDP-alpha-D-mannose = GDP-beta-L-galactose
   note: natural substrates
   ids: KEGG R00889; MetaCyc RXN-7772; SABIO-RK 9255; BRENDA BR193,BS934
- L-galactose 1-phosphate phosphatase (EC 3.1.3.93) [Arabidopsis thaliana HISN7, VTC4]; L-galactose 1-phosphate phosphatase (EC 3.1.3.B9): L-galactose 1-phosphate + H2O = L-galactose + phosphate
   note: natural substrates
   ids: KEGG R07674; MetaCyc RXNQT-4142; SABIO-RK 13655; BRENDA BR49908,BR50987
- L-galactonolactone dehydrogenase (EC 1.3.2.3) [Arabidopsis thaliana GLDH]: L-galactono-1,4-lactone + oxidized c-type cytochrome = L-ascorbate + reduced c-type cytochrome + H+
   note: This enzyme catalyses the final step in the biosynthesis of L-ascorbic acid in higher plants and in nearly all higher animals with the exception of primates and some birds |CITS: [9374475]|. The enzyme is very specific for its substrate L-galactono-1,4-lactone as D-galactono-γ-lactone, D-gulono-γ-lactone, L-gulono-γ-lactone, D-erythronic-γ-lactone, D-xylonic-γ-lactone, L-mannono-γ-lactone, D-galactonate, D-glucuronate and D-gluconate are not substrates |CITS: [9374475]|. FAD, NAD+, NADP+ and O2 (cf. |FRAME: 1.3.3.12-RXN "EC 1.3.3.12, L-galactonolactone oxidase"|) cannot act as electron acceptor |CITS: [9374475]|.; natural substrates, generic, protein
   ids: MetaCyc GALACTONOLACTONE-DEHYDROGENASE-RXN
- GDP-L-galactose/GDP-D-glucose: hexose 1-phosphate guanylyltransferase (EC 2.7.7.69) [Arabidopsis thaliana VTC2, VTC5]: GDP-beta-L-galactose + phosphate = GDP + beta-L-galactose 1-phosphate
   note: natural substrates
   ids: MetaCyc RXNQT-4141; BRENDA BS398880
- D-threo-aldose 1-dehydrogenase (EC 1.1.1.122) [Homo sapiens HSD17B14; Mus musculus Hsd17b14]; L-galactose 1-dehydrogenase (EC 1.1.1.316) [Arabidopsis thaliana LGALDH]: L-galactose + NAD+ = L-galactono-1,4-lactone + NADH + H+
   note: natural substrates
   ids: KEGG R07675; MetaCyc RXN-1884; SABIO-RK 11177; BRENDA BR49634
Gene names in square brackets are Swiss-Prot proteins with that EC number.